Orf3a protein interactions
COVID-19 Disease Map. Organism: Homo sapiens.

Author: Muhammed Naveez, Riga Technical University, Latvia Description: Interactions of the SARS-CoV-2 Orf3a with human proteins, especially in the context of the HOPS Complex.

Steps:
1. IKBKB:IKBKG:CHUK [cell] => IKBKB:IKBKG:CHUK [cell] (catalysed by LPS/TNF alpha/IL-1 (IRF6:TNFRSF1A:IL1A) [cell]; PMID 32172672)
2. IKBKB:IKBKG:CHUK [cell] => P65/P015 (RELA:NFKB1) {active} [nucleus] (requires E [cell]; PMID 32172672)
3. P65/P015 (RELA:NFKB1) [cell] => P65/P015 (RELA:NFKB1) {active} [nucleus] (catalysed by TRAF3 {active} [cell], IKBKB:IKBKG:CHUK [cell]; requires Orf3a [cell]; PMID 31034780, 32172672)
4. IL1b [cell] => IL1b [cell] (catalysed by CASP1 {active} [cell], E [cell]; stimulated by P65/P015 (RELA:NFKB1) {active} [nucleus]; PMID 31034780)
5. P65/P015 (RELA:NFKB1) {active} [nucleus] activates IL1b [cell] (PMID 32172672)
6. TLR4 [cell] + IRF6 [cell] + MYD88 [cell] => LPS/TLR4/MYD88 (IRF6:TLR4:MYD88) [cell] (PMID 28829373)
7. TRAF6 {active} [cell] => TRAF6 {active} [cell] (catalysed by LPS/TLR4/MYD88 (IRF6:TLR4:MYD88) [cell]; TRIM59 inhibition PMID 22588174; PMID 23758787)
8. TRAF6 {active} [cell] => TRAF6 {active} [cell] (requires MYD88 [cell], TRIM23 [cell]; inhibited by TRIM38 [cell]; TRAF6 TRIM 38 TRIM 23; PMID 15361868, 22539786, 20724660)
9. TAB2/TAB3/TAK1 (TAB2:MAP3K7:TAB3) {active} [cell] => TAB2/TAB3/TAK1 (TAB2:MAP3K7:TAB3) {active} [cell] (inhibited by TRIM30a:TRIM38 [cell]; requires TRAF6 {active} [cell]; TRAF6 TRIM 38TRIM30a; PMID 18345001, 25172371, 23758787)
10. NEMO/IKKA/IKKB (IKBKG:IKBKB:CHUK) {active} [cell] => NEMO/IKKA/IKKB (IKBKG:IKBKB:CHUK) {active} [cell] (requires TAB2/TAB3/TAK1 (TAB2:MAP3K7:TAB3) {active} [cell], TRIM14:TRIM23 [cell]; inhibited by TRIM22 [cell], TRIM29 [cell], TRIM27:TRIM21 [cell]; TRIM22 PMID 23408607 TRIM27 TRIM21 TRIM29 TRIM14 TRIM23; PMID 27695001, 26358190, 23408607, 23758787, 24379373, 20724660, 23222971)
11. SERPINF2 [cell] => SERPINF2 {active} [nucleus] (requires TAB2/TAB3/TAK1 (TAB2:MAP3K7:TAB3) {active} [cell]; PMID 17706453)
12. NFKBIA [cell] => NFKBIA {phosphorylated, ubiquitinated, active} [cell] (catalysed by BTRC [cell], NEMO/IKKA/IKKB (IKBKG:IKBKB:CHUK) {active} [cell]; PMID 21135871)
13. NFKB1 [nucleus] + NFKBIA {phosphorylated, ubiquitinated, active} [cell] => NFKB1:NFKNIA (NFKBIA {phosphorylated, ubiquitinated, active}:NFKB1) [nucleus] (inhibited by CACTIN {active} [nucleus]; PMID 26999213)
14. IFNB1 {active} [nucleus] => IFNB1 {active} [nucleus] (stimulated by SERPINF2 {active} [nucleus]; PMID 17706453)
15. TICAM1 {active} [cell] => TICAM1 {active} [cell] (requires TLR3 [endosome]; inhibited by TRIM38 [cell]; PMID 22539786, 23758787)
16. TRAF3 {active} [cell] => TRAF3 {active} [cell] (requires TICAM1 {active} [cell]; PMID 28829373)
17. PYCARD {ubiquitinated} [cell] => 3xPYCARD {ubiquitinated, active} [cell] (catalysed by TRAF3 {active} [cell]; requires Orf3a [cell]; PMID 32172672)
18. CASP1 {active} [cell] + 3xPYCARD {ubiquitinated, active} [cell] + 3xNLRP3 {active} [cell] => CASP1 {active} [cell] (PMID 31034780)
19. TLR7/8/9 (TLR8:TLR9:TLR7) [endosome] => TLR7/8/9 (TLR9:TLR7:TLR8) {active} [endosome] (requires ssRNA [endosome]; PMID 21782231)
20. MYD88 [endosome] => MYD88 [cell] (requires TLR7/8/9 (TLR9:TLR7:TLR8) {active} [endosome]; PMID 15361868)
21. MYD88 [cell] => MYD88 [cell] (inhibited by TRIM59 {active} [cell]; PMID 22588174)
22. TLR3 [endosome] => TLR3 [endosome] (requires double-stranded RNA [endosome]; PMID 23758787)
23. (synthesis) => Hops Complex (VPS39:CLCC1:VPS11:ALG5:Sun2:HMOX1:ARL6IP6) [cell] (requires Orf3a [cell]; VPS11 VPS39 ARL6IP6 HMOX1; PMID 15316659, 17715238, 25375324, 19590927)
24. (synthesis) => S [cell] (requires Orf3a [cell]; PMID 32172672)
25. TRIM59 {active} [cell] => TRIM59 {active} [cell] (requires Orf3a [cell]; https://www.biorxiv.org/content/10.1101/2020.03.22.002386v3 A SARS-CoV-2-Human Protein-Protein Interaction Map Reveals Drug Targets and Potential DrugRepurposing; PMID 28829373)
26. NLRP3 [cell] => 3xNLRP3 {active} [cell] (requires ORF8b [cell]; PMID 31231549)
27. BTRC [cell] => BTRC [cell] (inhibited by TRIM9 [cell]; PMID 21135871)
28. CACTIN {active} [nucleus] => CACTIN {active} [nucleus] (requires TRIM39 {active} [nucleus]; PMID 26999213)
29. TRIM39 {active} [nucleus] => TRIM39 {active} [nucleus] (PMID 26999213)

Genes: TAB2, MAP3K7, TAB3, TRIM38, IKBKG, IKBKB, CHUK, TRIM27, TRIM21, TRIM14, TRIM23, TLR9, TLR7, TLR8, VPS39, CLCC1, VPS11, ALG5, SUN2, HMOX1, ARL6IP6, NFKBIA, NFKB1, IRF6, TNFRSF1A, IL1A, RELA, TLR4, MYD88, NLRP3, TRAF6, TRAF3, IL1B, PYCARD, BTRC, CACTIN, TRIM39, IFNB1, CASP1, TRIM59, TLR3, TICAM1, TRIM22, TRIM29, TRIM9, SERPINF2